Organism: Homo sapiens

Steps in order:

Step 1. S-adenosyl-L-methionine + H+ → CO2 + S-adenosyl-L-methioninamine
S-adenosyl-L-methionine + H+ -> S-adenosyl-L-methioninamine + CO2
Compartment: cytosol
Catalysed by: S-adenosylmethionine decarboxylase | SAMDC (AMD1) (EC 4.1.1.50)
PMID: 10574985, 10378277
Leads to: step 2

Step 2. putrescine + S-adenosyl-L-methioninamine → spermidine + S-methyl-5'-thioadenosine + H+
S-adenosyl-L-methioninamine + putrescine -> spermidine + H+ + S-methyl-5'-thioadenosine
Compartment: cytosol
Catalysed by: SPDSY (SRM) | SPDSY (EC 2.5.1.16)
Where:
  S-methyl-5'-thioadenosine = 5'-S-methyl-5'-thioadenosine
  SPDSY = complex of 2 SPDSY (SRM)
PMID: 2730590

Members (2): AMD1, SRM

Name of the pathway: spermidine biosynthesis I
HumanCyc (Pathway Commons 12) BSUBPOLYAMSYN-PWY

The polyamines (the most common of which are putrescine, spermidine, and spermine) are a group of positively charged organic polycations that are involved in many biological processes, including binding to nucleic acids, stabilizing membranes, and stimulating several enzymes (PMID 3157043, 4873311, 1409623, 2185470). While it is clear that polyamines are essential for normal cell growth, we still do not fully understand their specific molecular functions in vivo (PMID 3157043). putrescine and spermidine are found in all life forms, and spermine is found mostly in eukaryotes. putrescine can be formed either directly from L-ornithine by ornithine decarboxylase (ODC) (see putrescine biosynthesis III) or indirectly from arg by arginine decarboxylase (ADC) (see pwy-40 and pwy-43). While the ODC pathway was considered the only mammalian pathway for polyamine biosynthesis, recently the presence of the ADC pathway in mammals has been demonstrated (PMID 11804860, 14738999). spermidine is formed by the addition of a propylamine moiety to putrescine, catalyzed by an aminopropyltransferase termed cplx-6907. The source of the propylamine group is decarboxylated S-adenosyl-L-methionine (S-adenosyl-L-methioninamine) which is produced by the action of the pyruvoyl-containing enzyme cplx-6906. The other product of the aminopropyltransferase reaction is 5-methylthioadenosine (MTA), which is recycled back to met.